PCBP1 (poly(rC) binding protein 1)
Signalling relations curated in SPIKE. Organism: Homo sapiens.

- Member of: capped, methylated pre-mRNP:CBC complex (complex); Spliceosomal active C complex with lariat containi (complex)
- Downstream: PCBP1 inhibits (-) ALOX15 by translational regulation [Naarmann 2010, PMID 20884783]
- Interacts with: PCBP4 (IP) [PMID 16713569]; TSC22D4 (IP) [PMID 16713569]; HNRNPLL (IP) [PMID 16713569]; PABPC1 (IP) [PMID 10373504, 16713569]; NME2 (Y2H) [PMID 17145710]; ACTR6 (Y2H) [PMID 17145710]; EIF1B (Y2H) [PMID 17145710]; MATR3 (IP) [PMID 16713569]; PCBP2 (IP) [PMID 16713569]; GSTK1 (Y2H) [PMID 17145710]; TRAF6 (Y2H) [PMID 17145710]; EWSR1 (IP) [PMID 16713569]; HLA-B (Y2H) [PMID 17145710]; HNRNPK (IP) [PMID 16713569]; SRSF3 (IP) [PMID 16713569]; VHL (Y2H) [PMID 17145710]; UGP2 (IP) [PMID 16713569]; YWHAZ [PMID 15161933]; CELF2 (IP) [PMID 16713569]; TNIK (Y2H) [PMID 17145710]; WRAP73 (Y2H) [PMID 17145710]; HLA-C (Y2H) [PMID 17145710]; QKI (IP) [PMID 16713569]; RBM11 (IP) [PMID 16713569]; BCAR3 (Y2H) [PMID 17145710]
- Interacts with: WBP11 (Y2H) [PMID 17145710]; PDLIM7 (IP) [PMID 16713569]; TSC22D1 (Y2H) [PMID 17145710]; CSH1 (Y2H) [PMID 17145710]; CELF3 (IP) [PMID 16713569]; NOVA1 (IP) [PMID 16713569]; IKBKE (Y2H) [PMID 17145710]; TCERG1 (IP) [PMID 16713569]; DSPP (IP) [PMID 16713569]; SF3A2 [PMID 17332742]; RALY (IP) [PMID 16713569]; PTBP1 (IP) [PMID 16713569]; PUF60 (Y2H) [PMID 16713569]